PMID:27565344 - Ninein isoforms - KRC
Organism: Homo sapiens
Type: Gene Ontology causal activity model

Activities:
1. protein binding, enabled by NIN [co-immunoprecipitation: PMID 27565344]
   occurs in: centrosome [PMID 27565344]
2. protein binding, enabled by CEP250 [co-immunoprecipitation: PMID 27565344]
   occurs in: centrosome [PMID 27565344]
3. protein binding, enabled by CEP170 [co-immunoprecipitation: PMID 27565344]
   occurs in: centrosome [PMID 27565344]
4. activity of NIN [direct assay: PMID 27565344]
   is causally upstream of, positive effect (+) neurogenesis [direct assay: PMID 27565344]

Gene products: CEP170, CEP250, NIN